Vmn1r80 (MGI:MGI:2159642)
GO-CAM causal activity model. Organism: Mus musculus.

Annotated activities:
- Vmn1r80 acts causally upstream of or within response to pheromone [PMID 11802169]
- Vmn1r80 has pheromone binding [PMID 11802169]
- Vmn1r80 has pheromone receptor activity [PMID 11802169]
Other statements:
- Vmn1r80 (located in plasma membrane) [PMID 11802169]